Category: Metal-binding (part 2 of 2)
Organism: Homo sapiens
Source: UniProt keyword, keyword

Members (4007):
PHF2, PHF20, PHF20L1, PHF21A, PHF21B, PHF23, PHF24, PHF3, PHF5A, PHF6, PHF7, PHF8, PHLPP1, PHLPP2, PHOSPHO1, PHOSPHO2, PHRF1, PHYH, PHYHD1, PIAS1, PIAS2, PIAS3, PIAS4, PICK1, PIKFYVE, PIM1, PINK1, PIR, PITPNM1, PITPNM2, PITPNM3, PITRM1, PIWIL1, PIWIL2, PJA1, PJA2, PKD2, PKD2L1, PKLR, PKM, PKMYT1, PLA2G10, PLA2G12A, PLA2G12B, PLA2G15, PLA2G1B, PLA2G2A, PLA2G2C, PLA2G2D, PLA2G2E
PLA2G2F, PLA2G3, PLA2G4A, PLA2G4B, PLA2G4D, PLA2G4E, PLA2G4F, PLA2G5, PLAG1, PLAGL1, PLAGL2, PLCB2, PLCD1, PLCD3, PLCD4, PLCE1, PLCG1, PLCH1, PLCH2, PLD6, PLEKHF1, PLEKHF2, PLEKHM1, PLEKHM3, PLOD1, PLOD2, PLOD3, PLS1, PLS3, PLSCR2, PM20D1, PML, PMM1, PMM2, PMPCB, PNKD, PNLDC1, PNLIP, PNLIPRP1, PNLIPRP2, PNMA3, POGZ, POLA1, POLB, POLD1, POLE, POLH, POLI, POLK, POLL
POLM, POLR1A, POLR1B, POLR1H, POLR2A, POLR2B, POLR2I, POLR2K, POLR2L, POLR3A, POLR3B, POLR3K, POMGNT1, POMT1, POMT2, PON1, PON2, PON3, PPA1, PPA2, PPARA, PPARD, PPARG, PPAT, PPEF1, PPEF2, PPM1A, PPM1B, PPM1D, PPM1E, PPM1F, PPM1G, PPM1K, PPM1L, PPM1M, PPM1N, PPP1CA, PPP1CB, PPP1CC, PPP1R10, PPP2CA, PPP2CB, PPP2R3A, PPP2R3B, PPP2R3C, PPP3CA, PPP3CB, PPP3CC, PPP3R1, PPP3R2
PPP4C, PPP5C, PPP6C, PPTC7, PRDM1, PRDM10, PRDM12, PRDM13, PRDM14, PRDM15, PRDM16, PRDM2, PRDM4, PRDM5, PRDM6, PRDM8, PRDM9, PRF1, PRICKLE1, PRICKLE2, PRICKLE3, PRICKLE4, PRIM1, PRIM2, PRIMPOL, PRKAA1, PRKAA2, PRKCA, PRKCB, PRKCD, PRKCE, PRKCG, PRKCH, PRKCI, PRKCQ, PRKCSH, PRKCZ, PRKD1, PRKD2, PRKD3, PRKN, PRLR, PRMT3, PRND, PRNP, PRORP, PRPS1, PRPS1L1, PRPS2, PRR3
PRSS1, PRSS2, PRSS3, PRSS3P2, PRTFDC1, PRUNE1, PRUNE2, PSMD14, PSPH, PTER, PTGIS, PTGS1, PTGS2, PTPA, PTS, PTX4, PUDP, PUS10, PVALB, PVALEF, PXDN, PXDNL, PXN, PYGO1, PYGO2, QPCT, QPCTL, QTRT1, QTRT2, RAB11FIP3, RAB11FIP4, RAB12, RAB13, RAB15, RAB17, RAB19, RAB1A, RAB20, RAB23, RAB24, RAB26, RAB28, RAB2A, RAB2B, RAB30, RAB33A, RAB34, RAB35, RAB36, RAB37
RAB38, RAB39A, RAB39B, RAB3A, RAB3C, RAB3D, RAB40A, RAB40AL, RAB40B, RAB40C, RAB41, RAB42, RAB4A, RAB4B, RAB5B, RAB5C, RAB6B, RAB6C, RAB6D, RAB8B, RABGEF1, RABGGTB, RABIF, RACGAP1, RAD18, RAD50, RAD54L, RAF1, RAG1, RAG2, RAI1, RAN, RANBP2, RAPSN, RARA, RARB, RARG, RASA2, RASA3, RASA4, RASA4B, RASAL1, RASEF, RASGRP1, RASGRP2, RASGRP3, RASGRP4, RASSF1, RASSF5, RBAK
RBBP6, RBBP8, RBCK1, RBKS, RBM10, RBM20, RBM22, RBM26, RBM27, RBM4, RBM4B, RBM5, RBSN, RBX1, RC3H1, RC3H2, RCHY1, RCN1, RCN2, RCN3, RCVRN, RECQL, RECQL4, RECQL5, REG3G, RELN, REPIN1, REPS1, REPS2, RERE, REST, REV1, REV3L, REXO2, RFESD, RFFL, RFK, RFNG, RFPL1, RFPL2, RFPL3, RFPL4A, RFPL4AL1, RFPL4B, RFWD3, RGN, RHEB, RHEBL1, RHO, RHOT1
RHOT2, RHOU, RHOV, RIGI, RIMKLA, RIMKLB, RIMS1, RIMS2, RING1, RIOK1, RIOK2, RIOK3, RIOX1, RIOX2, RLF, RLIM, RMND5A, RMND5B, RNASEH1, RNASEH2A, RNASEL, RNF10, RNF103, RNF11, RNF111, RNF112, RNF113A, RNF113B, RNF114, RNF115, RNF121, RNF122, RNF123, RNF125, RNF126, RNF128, RNF13, RNF130, RNF133, RNF135, RNF138, RNF139, RNF14, RNF141, RNF144A, RNF144B, RNF145, RNF146, RNF148, RNF149
RNF150, RNF151, RNF152, RNF157, RNF166, RNF167, RNF168, RNF169, RNF17, RNF170, RNF175, RNF180, RNF181, RNF182, RNF183, RNF185, RNF186, RNF187, RNF19A, RNF19B, RNF2, RNF20, RNF207, RNF208, RNF212, RNF212B, RNF213, RNF214, RNF215, RNF216, RNF217, RNF220, RNF222, RNF223, RNF224, RNF225, RNF227, RNF228, RNF24, RNF25, RNF26, RNF31, RNF32, RNF34, RNF38, RNF39, RNF4, RNF40, RNF41, RNF43
RNF44, RNF5, RNF6, RNF7, RNF8, RNFT1, RNFT2, RNPEP, RNPEPL1, RO60, ROCK1, ROCK2, ROR2, RORA, RORB, RORC, RP9, RPA1, RPAIN, RPAP2, RPE, RPE65, RPEL1, RPH3A, RPH3AL, RPL37, RPL37A, RPL37AP8, RPP21, RPS27, RPS27A, RPS27L, RPS29, RPS6KA1, RPS6KA2, RPS6KA3, RPS6KA4, RPS6KA5, RPS6KA6, RPTN, RREB1, RRM2, RRM2B, RSAD1, RSAD2, RSBN1, RSBN1L, RSF1, RSPRY1, RTCB
RTEL1, RTL3, RTL4, RTP1, RTP2, RTP3, RTP4, RTP5, RUFY1, RUFY2, RUFY4, RUNX1T1, RXFP1, RXRA, RXRB, RXRG, RYBP, RYR1, S100A1, S100A11, S100A12, S100A13, S100A16, S100A2, S100A3, S100A4, S100A5, S100A6, S100A7, S100A7A, S100A7L2, S100A8, S100A9, S100B, S100G, S100P, S100Z, SALL1, SALL2, SALL3, SALL4, SAMHD1, SAP30, SAP30L, SAR1B, SCAF11, SCAPER, SCD, SCD5, SCEL
SCGN, SCIN, SCNM1, SCO1, SCO2, SCRT1, SCRT2, SDF4, SDHB, SDHC, SDHD, SEC23A, SEC23B, SEC24A, SEC24B, SEC24C, SEC24D, SELE, SELENOI, SELENOO, SELL, SELP, SEPHS1, SEPHS2, SETD2, SETDB1, SETDB2, SETMAR, SF1, SF3A2, SF3A3, SGSH, SH3RF1, SH3RF2, SH3RF3, SHARPIN, SHH, SHPRH, SIAH1, SIAH2, SIAH3, SIK1, SIK2, SIK3, SIRT1, SIRT2, SIRT3, SIRT4, SIRT5, SIRT6
SIRT7, SIVA1, SLC12A5, SLC12A6, SLC1A1, SLC1A2, SLC1A3, SLC1A5, SLC1A6, SLC25A12, SLC25A13, SLC25A23, SLC25A24, SLC25A25, SLC25A39, SLC2A4RG, SLC30A1, SLC30A2, SLC30A3, SLC30A4, SLC30A5, SLC30A8, SLC38A9, SLC39A4, SLC40A1, SLC5A2, SLC5A5, SLC6A1, SLC6A2, SLC6A3, SLC6A4, SLC6A5, SLC8A1, SLC8A2, SLC8A3, SLFN13, SLU7, SLX1B, SLX4, SMAD1, SMAD2, SMAD3, SMAD4, SMAD5, SMAD6, SMAD7, SMAD9, SMAP1, SMAP2, SMG1
SMG6, SMOC1, SMOC2, SMPD1, SMPD2, SMPD3, SMPD4, SMPDL3A, SMPDL3B, SMYD1, SMYD2, SMYD3, SMYD4, SMYD5, SNAI1, SNAI2, SNAI3, SNCA, SNRK, SNRNP48, SNRPC, SOBP, SOD1, SOD2, SOD3, SORD, SP1, SP110, SP140, SP140L, SP2, SP3, SP4, SP5, SP6, SP7, SP8, SP9, SPARC, SPARCL1, SPATA21, SPG7, SPO11, SPON1, SPON2, SPRTN, SPTA1, SPTAN1, SQSTM1, SREK1IP1
SRI, SRR, SRSF7, ST18, STAC, STAC2, STAC3, STAMBP, STAMBPL1, STEAP1, STEAP2, STEAP3, STEAP4, STIM1, STIM2, STK11, STK24, STK25, STK26, STK3, STK32A, STK32B, STK32C, STK36, STK38, STK38L, STK4, STS, STT3A, STT3B, SUCLA2, SUCLG2, SULF1, SULF2, SUMF1, SUMF2, SUOX, SUPT4H1, SUV39H1, SUV39H2, SUZ12, SYT1, SYT10, SYT11, SYT2, SYT3, SYT4, SYT5, SYT6, SYT7
SYT9, SYTL4, SYTL5, SYVN1, TAB2, TAB3, TADA2A, TADA2B, TAF15, TAF1B, TAF3, TANK, TAP1, TAP2, TATDN1, TATDN2, TATDN3, TAX1BP1, TBKBP1, TBXAS1, TCEA1, TCEA2, TCEA3, TCF19, TCF20, TCHH, TCN2, TDO2, TDP2, TDRD1, TEC, TENT2, TENT4A, TENT4B, TERT, TES, TESC, TESK1, TESK2, TET1, TET2, TET3, TEX13A, TEX13C, TEX13D, TF, TGFB1I1, TGFBR1, TGFBR2, TGM1
TGM2, TGM3, TGM4, TGM5, TGM6, TGM7, TH, THAP1, THAP10, THAP11, THAP12, THAP2, THAP3, THAP4, THAP5, THAP6, THAP7, THAP8, THAP9, THG1L, THOP1, THRA, THRB, THTPA, TIMM10, TIMM10B, TIMM13, TIMM8A, TIMM8B, TIMM9, TIMP1, TIMP2, TIMP3, TIMP4, TIPARP, TK1, TKFC, TKT, TKTL1, TKTL2, TLL1, TLL2, TMEM129, TMEM38A, TMLHE, TMPPE, TNFAIP3, TNFAIP6, TNFRSF11A, TNFSF10
TNIP2, TNK2, TNKS, TNKS2, TNNC1, TNNC2, TNNI3K, TNP2, TNS1, TNS2, TOE1, TOP2A, TOP2B, TOP3A, TOPORS, TP53, TP63, TP73, TPH1, TPH2, TPM4, TPO, TPP1, TPPP, TRABD2A, TRABD2B, TRAF2, TRAF3, TRAF4, TRAF5, TRAF6, TRAF7, TRAFD1, TRAIP, TRERF1, TREX1, TREX2, TRHDE, TRIM10, TRIM11, TRIM13, TRIM14, TRIM15, TRIM16, TRIM17, TRIM2, TRIM21, TRIM22, TRIM23, TRIM24
TRIM25, TRIM26, TRIM27, TRIM28, TRIM29, TRIM3, TRIM31, TRIM32, TRIM33, TRIM34, TRIM35, TRIM36, TRIM37, TRIM38, TRIM39, TRIM4, TRIM40, TRIM41, TRIM42, TRIM43, TRIM43B, TRIM44, TRIM45, TRIM46, TRIM47, TRIM48, TRIM49, TRIM49B, TRIM49C, TRIM49D2, TRIM5, TRIM50, TRIM51, TRIM51G, TRIM52, TRIM54, TRIM55, TRIM56, TRIM58, TRIM59, TRIM6, TRIM60, TRIM61, TRIM62, TRIM63, TRIM64, TRIM64B, TRIM64C, TRIM65, TRIM66
TRIM67, TRIM68, TRIM69, TRIM7, TRIM71, TRIM72, TRIM73, TRIM74, TRIM75, TRIM77, TRIM8, TRIM9, TRIML1, TRIML2, TRIP4, TRIP6, TRIT1, TRMT1, TRMT13, TRMT1L, TRMT44, TRNT1, TRPC1, TRPC3, TRPC5, TRPM2, TRPM4, TRPM5, TRPM6, TRPM7, TRPM8, TRPS1, TRPV1, TRPV3, TRPV4, TRPV5, TRPV6, TSHZ1, TSHZ2, TSHZ3, TSNAX, TSSK1B, TSSK2, TSSK3, TSSK4, TSSK6, TTC3, TTF2, TTLL1, TTLL11
TTLL13, TTLL2, TTLL3, TTLL4, TTLL5, TTLL6, TTLL7, TTLL8, TTLL9, TTN, TTYH2, TTYH3, TUBA1A, TUBA1C, TUBA3C, TUBA3D, TUBA3E, TUBA4A, TUBA4B, TUBA8, TUBAL3, TUBB, TUBB1, TUBB2A, TUBB2B, TUBB3, TUBB4A, TUBB4B, TUBB6, TUBB8, TUBB8B, TUFM, TUT1, TUT4, TUT7, TYR, TYROBP, TYRP1, TYW1, TYW1B, TYW5, U2AF1, U2AF1L4, UBA2, UBA5, UBA6, UBE3A, UBLCP1, UBOX5, UBR1
UBR2, UBR3, UBR4, UBR5, UBR7, UGP2, UHRF1, UHRF2, UIMC1, UNC13A, UNC13B, UNC13C, UNC13D, UNK, UNKL, UPF1, UQCRFS1, UQCRFS1P1, USP12, USP13, USP16, USP19, USP2, USP20, USP21, USP22, USP3, USP32, USP33, USP39, USP4, USP44, USP45, USP46, USP49, USP5, USP51, USP53, USP9Y, UTRN, UTY, UVSSA, VAV1, VAV2, VAV3, VDR, VEZF1, VPS11, VPS18, VPS29
VPS41, VPS8, VSNL1, WBP4, WDFY1, WDFY2, WDFY3, WDR24, WDR59, WEE1, WEE2, WIZ, WRN, WRNIP1, WT1, WTIP, XAF1, XDH, XIAP, XPA, XPNPEP1, XPNPEP2, XPNPEP3, XRN2, XXYLT1, XYLT1, XYLT2, YAF2, YBEY, YDJC, YJU2, YME1L1, YOD1, YPEL1, YPEL2, YPEL3, YPEL4, YPEL5, YY1, YY2, ZAR1, ZAR1L, ZBBX, ZBED1, ZBED2, ZBED3, ZBED4, ZBED5, ZBED6, ZBTB1
ZBTB10, ZBTB11, ZBTB12, ZBTB14, ZBTB16, ZBTB17, ZBTB18, ZBTB2, ZBTB20, ZBTB21, ZBTB22, ZBTB24, ZBTB25, ZBTB26, ZBTB3, ZBTB32, ZBTB33, ZBTB34, ZBTB37, ZBTB38, ZBTB39, ZBTB4, ZBTB40, ZBTB41, ZBTB42, ZBTB43, ZBTB44, ZBTB45, ZBTB46, ZBTB47, ZBTB48, ZBTB49, ZBTB5, ZBTB6, ZBTB7A, ZBTB7B, ZBTB7C, ZBTB8A, ZBTB8B, ZBTB8OS, ZBTB9, ZC2HC1A, ZC2HC1B, ZC2HC1C, ZC3H10, ZC3H11A, ZC3H11B, ZC3H11C, ZC3H12A, ZC3H12B
ZC3H12C, ZC3H12D, ZC3H13, ZC3H14, ZC3H15, ZC3H18, ZC3H3, ZC3H4, ZC3H6, ZC3H7A, ZC3H7B, ZC3H8, ZC3HAV1, ZC3HC1, ZC4H2, ZCCHC10, ZCCHC12, ZCCHC13, ZCCHC14, ZCCHC17, ZCCHC18, ZCCHC2, ZCCHC24, ZCCHC3, ZCCHC4, ZCCHC7, ZCCHC8, ZCCHC9, ZCRB1, ZCWPW1, ZCWPW2, ZDBF2, ZDHHC15, ZDHHC20, ZEB1, ZEB2, ZFAND1, ZFAND2A, ZFAND2B, ZFAND3, ZFAND4, ZFAND5, ZFAND6, ZFAT, ZFC3H1, ZFHX2, ZFHX3, ZFHX4, ZFP1, ZFP14
ZFP2, ZFP28, ZFP3, ZFP30, ZFP36, ZFP36L1, ZFP36L2, ZFP37, ZFP41, ZFP42, ZFP57, ZFP62, ZFP64, ZFP69, ZFP69B, ZFP82, ZFP90, ZFP91, ZFP92, ZFPL1, ZFPM1, ZFPM2, ZFTRAF1, ZFX, ZFY, ZFYVE1, ZFYVE16, ZFYVE19, ZFYVE21, ZFYVE26, ZFYVE27, ZFYVE28, ZFYVE9, ZGLP1, ZGPAT, ZGRF1, ZHX1, ZHX2, ZHX3, ZIC1, ZIC2, ZIC3, ZIC4, ZIC5, ZIK1, ZIM2, ZIM3, ZKSCAN1, ZKSCAN2, ZKSCAN3
ZKSCAN4, ZKSCAN5, ZKSCAN7, ZKSCAN8, ZMAT1, ZMAT2, ZMAT3, ZMAT4, ZMAT5, ZMIZ1, ZMIZ2, ZMPSTE24, ZMYM1, ZMYM2, ZMYM3, ZMYM4, ZMYM5, ZMYM6, ZMYND10, ZMYND11, ZMYND12, ZMYND15, ZMYND19, ZMYND8, ZNF10, ZNF100, ZNF101, ZNF106, ZNF107, ZNF112, ZNF114, ZNF117, ZNF12, ZNF121, ZNF124, ZNF131, ZNF132, ZNF133, ZNF134, ZNF135, ZNF136, ZNF137P, ZNF138, ZNF14, ZNF140, ZNF141, ZNF142, ZNF143, ZNF146, ZNF148
ZNF154, ZNF155, ZNF157, ZNF16, ZNF160, ZNF165, ZNF169, ZNF17, ZNF174, ZNF175, ZNF177, ZNF18, ZNF180, ZNF181, ZNF182, ZNF184, ZNF185, ZNF189, ZNF19, ZNF195, ZNF197, ZNF2, ZNF20, ZNF200, ZNF202, ZNF205, ZNF207, ZNF208, ZNF211, ZNF212, ZNF213, ZNF214, ZNF215, ZNF217, ZNF219, ZNF22, ZNF221, ZNF222, ZNF223, ZNF224, ZNF225, ZNF226, ZNF227, ZNF229, ZNF23, ZNF230, ZNF232, ZNF233, ZNF234, ZNF235
ZNF236, ZNF239, ZNF24, ZNF248, ZNF25, ZNF250, ZNF251, ZNF253, ZNF254, ZNF256, ZNF257, ZNF26, ZNF260, ZNF263, ZNF264, ZNF266, ZNF267, ZNF268, ZNF273, ZNF274, ZNF275, ZNF276, ZNF277, ZNF28, ZNF280A, ZNF280B, ZNF280C, ZNF280D, ZNF281, ZNF282, ZNF283, ZNF284, ZNF285, ZNF286A, ZNF286B, ZNF287, ZNF292, ZNF296, ZNF3, ZNF30, ZNF300, ZNF302, ZNF304, ZNF311, ZNF316, ZNF317, ZNF318, ZNF319, ZNF32, ZNF320
ZNF322, ZNF324, ZNF324B, ZNF326, ZNF329, ZNF330, ZNF331, ZNF333, ZNF334, ZNF335, ZNF337, ZNF33A, ZNF33B, ZNF34, ZNF341, ZNF343, ZNF345, ZNF346, ZNF347, ZNF35, ZNF350, ZNF354A, ZNF354B, ZNF354C, ZNF355P, ZNF358, ZNF362, ZNF365, ZNF366, ZNF367, ZNF37A, ZNF382, ZNF383, ZNF384, ZNF385A, ZNF385B, ZNF385C, ZNF385D, ZNF391, ZNF394, ZNF395, ZNF396, ZNF397, ZNF398, ZNF404, ZNF407, ZNF408, ZNF41, ZNF410, ZNF414
ZNF415, ZNF416, ZNF417, ZNF418, ZNF419, ZNF420, ZNF423, ZNF425, ZNF426, ZNF428, ZNF429, ZNF43, ZNF430, ZNF431, ZNF432, ZNF433, ZNF436, ZNF438, ZNF439, ZNF44, ZNF440, ZNF441, ZNF442, ZNF443, ZNF444, ZNF445, ZNF446, ZNF449, ZNF45, ZNF451, ZNF454, ZNF460, ZNF461, ZNF462, ZNF467, ZNF468, ZNF469, ZNF470, ZNF471, ZNF473, ZNF474, ZNF475, ZNF479, ZNF48, ZNF480, ZNF483, ZNF484, ZNF485, ZNF486, ZNF487
ZNF488, ZNF490, ZNF491, ZNF492, ZNF493, ZNF496, ZNF497, ZNF500, ZNF501, ZNF502, ZNF503, ZNF506, ZNF507, ZNF510, ZNF511, ZNF512, ZNF512B, ZNF513, ZNF514, ZNF516, ZNF517, ZNF518A, ZNF518B, ZNF519, ZNF521, ZNF524, ZNF525, ZNF526, ZNF527, ZNF528, ZNF529, ZNF530, ZNF532, ZNF534, ZNF536, ZNF540, ZNF541, ZNF542P, ZNF543, ZNF544, ZNF546, ZNF547, ZNF548, ZNF549, ZNF550, ZNF551, ZNF552, ZNF554, ZNF555, ZNF556
ZNF557, ZNF558, ZNF559, ZNF560, ZNF561, ZNF562, ZNF563, ZNF564, ZNF565, ZNF566, ZNF567, ZNF568, ZNF569, ZNF57, ZNF570, ZNF571, ZNF572, ZNF573, ZNF574, ZNF575, ZNF576, ZNF577, ZNF578, ZNF579, ZNF580, ZNF581, ZNF582, ZNF583, ZNF584, ZNF585A, ZNF585B, ZNF586, ZNF587, ZNF587B, ZNF589, ZNF592, ZNF593, ZNF594, ZNF595, ZNF596, ZNF597, ZNF598, ZNF599, ZNF600, ZNF605, ZNF606, ZNF607, ZNF608, ZNF609, ZNF610
ZNF611, ZNF613, ZNF614, ZNF615, ZNF616, ZNF618, ZNF619, ZNF620, ZNF621, ZNF622, ZNF623, ZNF624, ZNF625, ZNF626, ZNF627, ZNF628, ZNF629, ZNF630, ZNF638, ZNF639, ZNF641, ZNF644, ZNF646, ZNF648, ZNF649, ZNF652, ZNF653, ZNF654, ZNF655, ZNF658, ZNF658B, ZNF66, ZNF660, ZNF662, ZNF664, ZNF665, ZNF667, ZNF668, ZNF669, ZNF670, ZNF671, ZNF672, ZNF674, ZNF675, ZNF676, ZNF677, ZNF678, ZNF679, ZNF680, ZNF681
ZNF682, ZNF683, ZNF684, ZNF687, ZNF688, ZNF689, ZNF69, ZNF691, ZNF692, ZNF695, ZNF696, ZNF697, ZNF699, ZNF7, ZNF70, ZNF700, ZNF701, ZNF702P, ZNF703, ZNF704, ZNF705A, ZNF705B, ZNF705D, ZNF705EP, ZNF705G, ZNF706, ZNF707, ZNF708, ZNF709, ZNF71, ZNF710, ZNF711, ZNF713, ZNF714, ZNF716, ZNF717, ZNF718, ZNF721, ZNF722, ZNF723, ZNF724, ZNF726, ZNF726P1, ZNF727, ZNF728, ZNF729, ZNF730, ZNF732, ZNF735, ZNF736
ZNF737, ZNF738, ZNF74, ZNF740, ZNF746, ZNF747, ZNF749, ZNF750, ZNF75A, ZNF75CP, ZNF75D, ZNF76, ZNF761, ZNF763, ZNF764, ZNF765, ZNF766, ZNF768, ZNF77, ZNF770, ZNF771, ZNF772, ZNF773, ZNF774, ZNF775, ZNF776, ZNF777, ZNF778, ZNF780A, ZNF780B, ZNF781, ZNF782, ZNF783, ZNF784, ZNF785, ZNF786, ZNF787, ZNF789, ZNF79, ZNF790, ZNF791, ZNF792, ZNF793, ZNF799, ZNF8, ZNF80, ZNF800, ZNF804A, ZNF804B, ZNF805
ZNF808, ZNF81, ZNF813, ZNF814, ZNF816, ZNF818P, ZNF821, ZNF823, ZNF826P, ZNF827, ZNF829, ZNF83, ZNF830, ZNF831, ZNF833P, ZNF835, ZNF836, ZNF837, ZNF839, ZNF84, ZNF840P, ZNF841, ZNF843, ZNF844, ZNF845, ZNF846, ZNF85, ZNF850, ZNF852, ZNF853, ZNF860, ZNF861P, ZNF862, ZNF865, ZNF875, ZNF876P, ZNF878, ZNF879, ZNF880, ZNF883, ZNF888, ZNF891, ZNF892, ZNF90, ZNF91, ZNF92, ZNF93, ZNF98, ZNF99, ZNFX1
ZNG1A, ZNG1B, ZNG1C, ZNG1E, ZNG1F, ZNHIT1, ZNHIT2, ZNHIT3, ZNHIT6, ZNRD2, ZNRF1, ZNRF2, ZNRF3, ZNRF4, ZPR1, ZRANB1, ZRANB2, ZRANB3, ZRSR2, ZRSR2P1, ZSCAN1, ZSCAN10, ZSCAN12, ZSCAN16, ZSCAN18, ZSCAN2, ZSCAN20, ZSCAN21, ZSCAN22, ZSCAN23, ZSCAN25, ZSCAN26, ZSCAN29, ZSCAN30, ZSCAN31, ZSCAN32, ZSCAN4, ZSCAN5A, ZSCAN5B, ZSCAN5C, ZSCAN5DP, ZSCAN9, ZSWIM1, ZSWIM2, ZSWIM3, ZSWIM4, ZSWIM5, ZSWIM6, ZSWIM7, ZSWIM8
ZUP1, ZXDA, ZXDB, ZXDC, ZYX, ZZEF1, ZZZ3